Curated chemical-gene interactions, Comparative Toxicogenomics Database
Organism: Homo sapiens

The compound results in decreased expression of mRNA:
- CXCL8 (PMID 23724284)

The compound results in increased expression of protein:
- CYP1B1 (PMID 9168260)

Interactions in context:
- [Tetrachlorodibenzodioxin binds to and results in increased activity of AHR protein] which results in increased susceptibility to the compound (PMID 9168260)
- [CYP1A1 protein co-treated with Trichloroepoxypropane] results in increased metabolism of the compound (PMID 8961944)
- EPHX1 protein promotes the reaction [CYP1A1 protein results in increased metabolism of the compound] (PMID 8961944)
- [CYP1A2 protein co-treated with Trichloroepoxypropane] results in increased metabolism of the compound (PMID 8961944)
- EPHX1 protein promotes the reaction [CYP1A2 protein results in increased metabolism of the compound] (PMID 8961944)
- [[the compound results in increased expression of CYP1B1 protein] promotes the reaction [CYP1B1 protein results in increased metabolism of 9,10-Dimethyl-1,2-benzanthracene]] which results in increased chemical synthesis of 9,10-Dimethyl-1,2-benzanthracene analog (PMID 9168260)
- [the compound binds to and results in increased activity of NR1I2 protein] which results in increased expression of CYP3A4 mRNA (PMID 23845848)
- GSTP1 gene polymorphism affects the metabolism of the compound analog (PMID 9850062)
- GSTP1 protein affects the metabolism of [the compound co-treated with Glutathione] (PMID 9403173)
- the compound binds to and results in increased activity of NR1I2 protein (PMID 23845848)

Compound: benzo(c)phenanthrene (MeSH C002615)
